Pathway figure: Proposed cardioprotective mechanisms of elevated bilirubin, including antioxidant activity, anti-inflammatory signaling, and fatty acid oxidation in cardioprotection
Paper: Transforming Toxicity into Therapy: Exploring Bilirubin’s Benefits and Its Molecular Role in Cardiac Health and Disease. Michael I. Adenawoola, et al. Biomolecules. 2026 May;16(5). PMC13204531, F3
Candidate Homo sapiens genes, from OCR of the figure and alias matching: TNF, CPT1A, ACOX1, HMGCS2, PDK4, SIRT1, SIRT3

Caption: Proposed cardioprotective mechanisms of elevated bilirubin, including antioxidant activity, anti-inflammatory signaling, and fatty acid oxidation in cardioprotection. Bilirubin inhibits the NF-κB pathway by reducing the phosphorylation of IκB-α, inhibiting the IκB kinase (IKK) activity, stabilizing IκB-α, and preventing its degradation. NF-κB (p65/p50 heterodimer) is normally sequestered in the cytoplasm by binding to IκB-α. By stabilizing IκB-α, NF-κB (specifically the p65 subunit) remains sequestered in the cytoplasm, preventing its nuclear translocation and suppressing the transcription of pro-inflammatory cytokines, such as TNF-α, IL-1β, and IL-6. In summary, at normal-to-moderate levels, bilirubin stabilizes IκB-α to turn off NF-κB. However, very high bilirubin levels destabilize IκB-α, thereby activating NF-κB. In the mitochondria, Unconjugated Bilirubin (UCB) increases SIRT1 expression, thereby reducing hepatic lipid accumulation and inflammation. It also activates PGC-1α, which increases antioxidant production, thereby neutralizing Reactive Oxygen Species (ROS). Sirtuin 3 (SIRT3) is a target of PGC-1α and plays an important role in mitochondrial processes, including fatty acid oxidation. Bilirubin activates PPARα, increasing AMPK Phosphorylation. AMPK activates CPT 1 by inhibiting acetyl-CoA carboxylase (ACC), thereby lowering Malonyl-CoA levels, a molecule that normally inhibits CPT 1 activity. UCB binds to PPARα potentially via ligand-like activity or a direct mechanism to promote transcription of genes like HMGCS2, CPT1A, ACOX1, and PDK4 involved in fatty acid oxidation. Created in Biorender. Michael Adenawoola (2026). https://app.biorender.com/illustrations/69de5cb0aa7a20148e25e161?slideId=a0dbc4ca-e976-4aca-a539-72166bbe3eb7 (accessed on 14 April 2026)
